AMP biosynthesis via de novo pathway in Francisella philomiragia subsp. philomiragia (strain ATCC 25017 / CCUG 19701 / FSC 153 / O#319-036)

Class: Purine metabolism

Sub-pathway: AMP from IMP
Step 1 of 2: Adenylosuccinate synthetase, gene purA (Fphi_0647), UniProt B0TVV8, EC 6.3.4.4
  IMP + L-aspartate + GTP = N(6)-(1,2-dicarboxyethyl)-AMP + GDP + phosphate + 2 H(+) [RHEA:15753]
  Cofactors: Mg(2+)
  Location: Cytoplasm
  Function: Plays an important role in the de novo pathway of purine nucleotide biosynthesis. Catalyzes the first committed step in the biosynthesis of AMP from IMP.
  Evidence for the pathway: by sequence model
